# L-glutamine amidohydrolase
KEGG reaction R00256

Equation:
L-Glutamine + H2O <=> L-Glutamate + Ammonia

Compounds:
- H2O (C00001, H2O)
- Ammonia (C00014, NH3)
- L-Glutamate (C00025, C5H9NO4)
- L-Glutamine (C00064, C5H10N2O3)

Pathways:
- Arginine biosynthesis (map00220)
- Alanine, aspartate and glutamate metabolism (map00250)
- Metabolic pathways (map01100)
- Biosynthesis of secondary metabolites (map01110)

Enzymes:
- 2.6.1.54 pyridoxamine-phosphate transaminase (EC 1.4.1.13)
- glutamate synthase (NADH) (EC 1.4.1.14)
- glutamate synthase (ferredoxin) (EC 1.4.7.1)
- 4-amino-4-deoxychorismate synthase (2-amino-4-deoxychorismate-forming) (EC 2.6.1.123)
- 6.3.5.9 hydrogenobyrinic acid a,c-diamide synthase (glutamine-hydrolysing) (EC 2.6.1.85)
- glutaminase (EC 3.5.1.2)
- glutamin-(asparagin-)ase (EC 3.5.1.38)
- imidazole glycerol-phosphate synthase (EC 4.3.2.10)
- pyridoxal 5'-phosphate synthase (glutamine hydrolysing) (EC 4.3.3.6)
- CTP synthase (glutamine hydrolysing) (EC 6.3.4.2)
- lipid II isoglutaminyl synthase (glutamine-hydrolysing) (EC 6.3.5.13)
- GMP synthase (glutamine-hydrolysing) (EC 6.3.5.2)
- asparagine synthase (glutamine-hydrolysing) (EC 6.3.5.4)
- carbamoyl-phosphate synthase (glutamine-hydrolysing) (EC 6.3.5.5)

Orthologs:
- glutaminase (glsA, GLS, K01425): human GLS2, GLS; E. coli glsA, glsB
- carbamoyl-phosphate synthase (K01954)
- carbamoyl-phosphate synthase large subunit (carB, CPA2, K01955): budding yeast CPA2; Arabidopsis CARB; E. coli carB
- carbamoyl-phosphate synthase small subunit (carA, CPA1, K01956): budding yeast CPA1; Arabidopsis CARA; E. coli carA
- glutamin-(asparagin-)ase (aspQ, ansB, K05597)
- carbamoyl-phosphate synthase / aspartate carbamoyltransferase / dihydroorotase (CAD, K11540): human CAD
- carbamoyl-phosphate synthase / aspartate carbamoyltransferase (URA2, K11541): budding yeast URA2
- phosphoribosylformylglycinamidine synthase subunit PurQ / glutaminase (purQ, K23265)

Comment:
- Reaction class
- RC00010  C00025_C00064
- RC02798  C00014_C00064

Cross-references:
- RHEA: 15892
